MNXR156602: EX M00315

Reaction: Bergstromic acid [side 1] = Bergstromic acid [side 2]
Mass and charge balanced. Transport between compartments.

The same reaction in each source database:
- BiGG EX_M00315_e (EX M00315): 12Z,15Z,18Z,21Z-Tetracosatetraenoic Acid [model boundary] = 12Z,15Z,18Z,21Z-Tetracosatetraenoic Acid [extracellular]
- BiGG HMR_0392 (HMR 0392): 12Z,15Z,18Z,21Z-Tetracosatetraenoic Acid [cytosol] = 12Z,15Z,18Z,21Z-Tetracosatetraenoic Acid [extracellular]
